LPS lipid A biosynthesis in Rhizobium etli (strain CIAT 652)

Class: Bacterial outer membrane biogenesis

Member: Bifunctional protein GlmU, gene glmU (RHECIAT_CH0002140), UniProt B3PZN3, EC 2.7.7.23, 2.3.1.157
  alpha-D-glucosamine 1-phosphate + acetyl-CoA = N-acetyl-alpha-D-glucosamine 1-phosphate + CoA + H(+) [RHEA:13725]
  N-acetyl-alpha-D-glucosamine 1-phosphate + UTP + H(+) = UDP-N-acetyl-alpha-D-glucosamine + diphosphate [RHEA:13509]
  Cofactors: Mg(2+)
  Location: Cytoplasm
  Function: Catalyzes the last two sequential reactions in the de novo biosynthetic pathway for UDP-N-acetylglucosamine (UDP-GlcNAc). The C-terminal domain catalyzes the transfer of acetyl group from acetyl coenzyme A to glucosamine-1-phosphate (GlcN-1-P) to produce N-acetylglucosamine-1-phosphate (GlcNAc-1-P), which is converted into UDP-GlcNAc by the transfer of uridine 5-monophosphate (from uridine 5-triphosphate), a reaction catalyzed by the N-terminal domain.
  Evidence for the pathway: by sequence model
